Reaction: NADH + H(+) + phenylacetone + O2 = benzyl acetate + NAD(+) + H2O
Mass and charge balanced.
Compounds:
- NADH (MNXM10; chebi:57945), C21H27N7O14P2, charge -2, SMILES NC(=O)C1=CN([C@@H]2O[C@H](COP(=O)([O-])OP(=O)([O-])OC[C@H]3O[C@@H](N4C=NC5=C4N=CN=C5N)[C@H](O)[C@@H]3O)[C@@H](O)[C@H]2O)C=CC1
- H(+) (MNXM1; mnx:PROTON), H, charge 1, SMILES [H+]
- phenylacetone (MNXM4774; chebi:52052), C9H10O, charge 0, SMILES CC(=O)CC1=CC=CC=C1
- O2 (MNXM735438; chebi:15379), O2, charge 0, SMILES O=O
- benzyl acetate (MNXM3217; chebi:52051), C9H10O2, charge 0, SMILES CC(=O)OCC1=CC=CC=C1
- NAD(+) (MNXM8; chebi:57540), C21H26N7O14P2, charge -1, SMILES NC(=O)C1=CC=C[N+]([C@@H]2O[C@H](COP(=O)([O-])OP(=O)([O-])OC[C@H]3O[C@@H](N4C=NC5=C4N=CN=C5N)[C@H](O)[C@@H]3O)[C@@H](O)[C@H]2O)=C1
- H2O (WATER; mnx:WATER), H2O, charge 0, SMILES [H]O[H]

The same reaction in each source database:
- ModelSEED: NADH + O2 + H+ + Phenylacetone = H2O + NAD + benzylacetate

Names: phenylacetone monooxygenase; 1.14.13.92-RXN.c.metaexp.NAD_NADH; PAMO; phenylacetone,NADPH:oxygen oxidoreductase
EC numbers: 1.14.13.92 (phenylacetone monooxygenase)
Source identifiers: ModelSEED rxn35626
MetaNetX MNXR180999
